# ubiquitin-conjugating enzyme E2 B
KEGG ortholog K10574
Symbol: UBE2B, RAD6B
EC: 2.3.2.23

## Pathways
* Ubiquitin mediated proteolysis (map04120)
* map04900 (map04900)

## Functional classification
* KEGG Orthology (KO) > Brite Hierarchies > Protein families: genetic information processing > Ubiquitin system
* KEGG Orthology (KO) > Brite Hierarchies > Protein families: genetic information processing > DNA repair and recombination proteins
* Enzymes > 2. Transferases > 2.3  Acyltransferases > 2.3.2  Aminoacyltransferases > 2.3.2.23  E2 ubiquitin-conjugating enzyme
* Ubiquitin system > Ubiquitin-conjugating enzymes (E2) > Ubiquitin-conjugating enzymes
* DNA repair and recombination proteins > Eukaryotic type > TLS (translesion DNA synthesis) factors > Rad6 epistasis group

## Genes in model organisms
* Homo sapiens (human): UBE2B
* Mus musculus (house mouse): Ube2b
* Rattus norvegicus (rat): Ube2b
* Danio rerio (zebrafish): ube2b

## Cross-references
* GO: 0061631

## References
* Tokunaga F. [E2 ubiquitin-conjugating enzymes: structures and functions] Tanpakushitsu Kakusan Koso 51:1150-6 (2006)
* Kavakebi P et al. The N-end rule ubiquitin-conjugating enzyme, HR6B, is up-regulated by nerve growth factor and required for neurite outgrowth. Mol Cell Neurosci 29:559-68 (2005) doi:10.1016/j.mcn.2005.04.008
* David Y et al. The E2 ubiquitin-conjugating enzymes direct polyubiquitination to preferred lysines. J Biol Chem 285:8595-604 (2010) doi:10.1074/jbc.M109.089003
